Organism: Homo sapiens
Source: UniProt keyword, keyword

Members (42):
1. DEFA1B, DEFA3, DEFA4, DEFA5, DEFA6, DEFB1, DEFB103B, DEFB104A, DEFB105A, DEFB106B, DEFB107B, DEFB108A, DEFB108B, DEFB109B, DEFB110, DEFB112, DEFB113, DEFB114, DEFB115, DEFB116, DEFB118, DEFB119, DEFB121, DEFB123, DEFB124, DEFB125, DEFB126, DEFB127, DEFB128, DEFB129, DEFB130A, DEFB130B, DEFB131A, DEFB131B, DEFB132, DEFB133, DEFB134, DEFB135, DEFB136, DEFB4A, SPAG11A, SPAG11B

Category: Defensin